Isopentenyl diphosphate biosynthesis via DXP pathway in Chlamydia abortus (strain DSM 27085 / S26/3) (Chlamydophila abortus)

Class: Isoprenoid biosynthesis

Sub-pathway: isopentenyl diphosphate from 1-deoxy-D-xylulose 5-phosphate
Step 1 of 6: 1-deoxy-D-xylulose 5-phosphate reductoisomerase, gene dxr (CAB427), UniProt Q5L651, EC 1.1.1.267
  1-deoxy-D-xylulose 5-phosphate + NADPH + H(+) => 2-C-methyl-D-erythritol 4-phosphate + NADP(+) [RHEA:13717]
  Cofactors: Mg(2+), Mn(2+)
  Evidence for the pathway: by sequence model
Step 2 of 6: 2-C-methyl-D-erythritol 4-phosphate cytidylyltransferase, gene ispD (CAB160), UniProt Q5L6V2, EC 2.7.7.60
  2-C-methyl-D-erythritol 4-phosphate + CTP + H(+) = 4-CDP-2-C-methyl-D-erythritol + diphosphate [RHEA:13429]
  Evidence for the pathway: by sequence model
Step 3 of 6: 4-diphosphocytidyl-2-C-methyl-D-erythritol kinase, gene ispE (CAB784), UniProt Q5L568, EC 2.7.1.148
  4-CDP-2-C-methyl-D-erythritol + ATP = 4-CDP-2-C-methyl-D-erythritol 2-phosphate + ADP + H(+) [RHEA:18437]
  Function: Catalyzes the phosphorylation of the position 2 hydroxy group of 4-diphosphocytidyl-2C-methyl-D-erythritol.
  Evidence for the pathway: by sequence model
Step 4 of 6: 2-C-methyl-D-erythritol 2,4-cyclodiphosphate synthase, gene ispF (CAB191), UniProt Q5L6S2, EC 4.6.1.12
  4-CDP-2-C-methyl-D-erythritol 2-phosphate = 2-C-methyl-D-erythritol 2,4-cyclic diphosphate + CMP [RHEA:23864]
  Cofactors: a divalent metal cation
  Function: Involved in the biosynthesis of isopentenyl diphosphate (IPP) and dimethylallyl diphosphate (DMAPP), two major building blocks of isoprenoid compounds. Catalyzes the conversion of 4-diphosphocytidyl-2-C-methyl-D-erythritol 2-phosphate (CDP-ME2P) to 2-C-methyl-D-erythritol 2,4-cyclodiphosphate (ME-CPP) with a corresponding release of cytidine 5-monophosphate (CMP).
  Evidence for the pathway: by sequence model
Step 5 of 6: 4-hydroxy-3-methylbut-2-en-1-yl diphosphate synthase (flavodoxin), gene ispG (CAB409), UniProt Q5L669, EC 1.17.7.3
  (2E)-4-hydroxy-3-methylbut-2-enyl diphosphate + oxidized [flavodoxin] + H2O + 2 H(+) = 2-C-methyl-D-erythritol 2,4-cyclic diphosphate + reduced [flavodoxin] [RHEA:43604]
  Cofactors: [4Fe-4S] cluster
  Function: Converts 2C-methyl-D-erythritol 2,4-cyclodiphosphate (ME-2,4cPP) into 1-hydroxy-2-methyl-2-(E)-butenyl 4-diphosphate.
  Evidence for the pathway: by sequence model
Step 6 of 6: 4-hydroxy-3-methylbut-2-enyl diphosphate reductase, gene ispH (CAB711), UniProt Q5L5D3, EC 1.17.7.4
  isopentenyl diphosphate + 2 oxidized [2Fe-2S]-[ferredoxin] + H2O = (2E)-4-hydroxy-3-methylbut-2-enyl diphosphate + 2 reduced [2Fe-2S]-[ferredoxin] + 2 H(+) [RHEA:24488]
  dimethylallyl diphosphate + 2 oxidized [2Fe-2S]-[ferredoxin] + H2O = (2E)-4-hydroxy-3-methylbut-2-enyl diphosphate + 2 reduced [2Fe-2S]-[ferredoxin] + 2 H(+) [RHEA:24825]
  Cofactors: [4Fe-4S] cluster
  Evidence for the pathway: by sequence model
